Type: protein
Organism: Homo sapiens

Curated causal relations that act on it:
- NRF1 (Nuclear respiratory factor 1) up-regulates [this protein] (indirect).
  Evidence (PMID 23939472; Homo sapiens, IMR-32 cell): We found that NRF-1 positively regulates FAM134C and [this protein], but negatively regulates C3orf10 in human neuroblastoma IMR-32 cells and primary rat cortical neurons. In IMR-32 cells, FAM134C positively regulates and C3orf10 negatively regulates neurite outgrowth, but [this protein] plays no role in neurite outgrowth regulation.
- NRF1 (Nuclear respiratory factor 1) increases the expression of [this protein] by transcriptional regulation (indirect).
  Evidence (PMID 23939472; Homo sapiens): We found that NRF-1 positively regulates FAM134C and [this protein], but negatively regulates C3orf10 in human neuroblastoma IMR-32 cells and primary rat cortical neurons.

Regulated entity: ENOX1
Identifier: Q8TC92
Protein name: Ecto-NOX disulfide-thiol exchanger 1